13-beta-D-Glucosyloxydocosanoate (cpd02534) in ModelSEED biochemistry

formula C28H53O8, charge -1, mass 517.0; SMILES CCCCCCCCCC(CCCCCCCCCCCC(=O)[O-])O[C@@H]1O[C@H](CO)[C@@H](O)[C@H](O)[C@H]1O; InChIKey MVSYTBQOJXSHFZ-SFOFOFCKSA-M

Synonyms: 13-(beta-D-glucopyranosyloxy)docosanoate; 13-(beta-D-glucosyloxy)docosanoate; 13-[beta-D-glucopyranosyloxy]docosanoate

KEGG C04103; MetaCyc CPD-803; ChEBI 36487

Formed in:
- UDP-glucose + 13-Hydroxydocosanoate <=> UDP + H+ + 13-beta-D-Glucosyloxydocosanoate (rxn02880, EC 2.4.1.158)
- 13-Hydroxydocosanoate + UDP-GLUCOSE <=> UDP + H+ + 13-beta-D-Glucosyloxydocosanoate (rxn19914, EC 2.4.1.158)
Consumed in:
- 13-beta-D-Glucosyloxydocosanoate + UDP-GLUCOSE <=> UDP + H+ + 13-Sophorosyloxydocosanoic acid (rxn19818, EC 2.4.1.158)
- UDP-glucose + 13-beta-D-Glucosyloxydocosanoate <=> UDP + H+ + 13-Sophorosyloxydocosanoic acid (rxn36733, EC 2.4.1.158)